Ortholog: linoleoyl-lipid Delta12 conjugase (11E,13Z-forming)
KEGG ortholog K21710
Symbol: FAC
EC: 1.14.19.16
